Dichlorvos (part 2 of 2)
Rattus norvegicus, Comparative Toxicogenomics Database, MeSH D004006

- Atropine inhibits the reaction [[Dichlorvos affects hydrogen peroxide metabolic process] which results in increased abundance of Hydrogen Peroxide], in Liver (PMID 39733793)
- Dichlorvos affects hydrogen peroxide metabolic process, in Liver (PMID 39733793)
- [Dichlorvos affects hydrogen peroxide metabolic process] which results in increased abundance of Hydrogen Peroxide, in Liver (PMID 39733793)
- Hesperidin inhibits the reaction [[Dichlorvos affects hydrogen peroxide metabolic process] which results in increased abundance of Hydrogen Peroxide], in Liver (PMID 39733793)
- Atropine inhibits the reaction [Dichlorvos results in decreased lactate dehydrogenase activity], in Liver (PMID 39733793)
- Atropine inhibits the reaction [Dichlorvos results in increased lactate dehydrogenase activity], in Plasma (PMID 39733793)
- Dichlorvos results in decreased lactate dehydrogenase activity, in Liver (PMID 39733793)
- Dichlorvos results in increased lactate dehydrogenase activity, in Plasma (PMID 39733793)
- Hesperidin inhibits the reaction [Dichlorvos results in decreased lactate dehydrogenase activity], in Liver (PMID 39733793)
- Hesperidin inhibits the reaction [Dichlorvos results in increased lactate dehydrogenase activity], in Plasma (PMID 39733793)
- Atropine inhibits the reaction [[Dichlorvos results in increased L-alanine:2-oxoglutarate aminotransferase activity] which results in increased activity of GPT protein], in Plasma (PMID 39733793)
- Dichlorvos results in decreased L-alanine:2-oxoglutarate aminotransferase activity, in Liver (PMID 39733793)
- Dichlorvos results in increased L-alanine:2-oxoglutarate aminotransferase activity, in Plasma (PMID 39733793)
- [Dichlorvos results in increased L-alanine:2-oxoglutarate aminotransferase activity] which results in increased activity of GPT protein, in Plasma (PMID 39733793)
- Hesperidin inhibits the reaction [[Dichlorvos results in increased L-alanine:2-oxoglutarate aminotransferase activity] which results in increased activity of GPT protein], in Plasma (PMID 39733793)
- Atropine inhibits the reaction [Dichlorvos results in decreased L-aspartate:2-oxoglutarate aminotransferase activity], in Liver (PMID 39733793)
- Atropine inhibits the reaction [Dichlorvos results in increased L-aspartate:2-oxoglutarate aminotransferase activity], in Plasma (PMID 39733793)
- Dichlorvos results in decreased L-aspartate:2-oxoglutarate aminotransferase activity, in Liver (PMID 39733793)
- Dichlorvos results in increased L-aspartate:2-oxoglutarate aminotransferase activity, in Plasma (PMID 39733793)
- Hesperidin inhibits the reaction [Dichlorvos results in decreased L-aspartate:2-oxoglutarate aminotransferase activity], in Liver (PMID 39733793)
- Hesperidin inhibits the reaction [Dichlorvos results in increased L-aspartate:2-oxoglutarate aminotransferase activity], in Plasma (PMID 39733793)
- 1-(4-carbamoylpyridinium)-4-(4-hydroxyiminomethylpyridinium)but-2-ene inhibits the reaction [Dichlorvos results in increased lipid catabolic process], in Brain (PMID 29098328)
- 1-(4-hydroxyiminomethylpyridinium)-3-(carbamoylpyridinium) propane dibromide inhibits the reaction [Dichlorvos results in increased lipid catabolic process], in Brain (PMID 29098328)
- asoxime chloride inhibits the reaction [Dichlorvos results in increased lipid catabolic process], in Brain (PMID 29098328)
- Dichlorvos results in increased lipid catabolic process, in PC12 Cells (PMID 24231740)
- Dichlorvos results in increased lipid catabolic process, in Erythrocytes (PMID 25895260)
- Dichlorvos results in increased lipid catabolic process, in Plasma (PMID 29098328)
- Dichlorvos results in increased lipid catabolic process, in Brain (PMID 29098328)
- N-(oxo-5,6-dihydrophenanthridin-2-yl)-N,N-dimethylacetamide hydrochloride inhibits the reaction [Dichlorvos results in increased lipid catabolic process], in PC12 Cells (PMID 24231740)
- Obidoxime Chloride inhibits the reaction [Dichlorvos results in increased lipid catabolic process], in Plasma (PMID 29098328)
- pralidoxime inhibits the reaction [Dichlorvos results in increased lipid catabolic process], in Brain (PMID 29098328)
- Trimedoxime inhibits the reaction [Dichlorvos results in increased lipid catabolic process], in Brain (PMID 29098328)
- Acetylcysteine inhibits the reaction [Dichlorvos results in increased lipid oxidation], in Liver, Hepatocytes, Cells, Cultured (PMID 29143438)
- Acetylcysteine inhibits the reaction [Dichlorvos results in increased lipid oxidation], in Liver, Subcellular Fractions (PMID 29143438)
- Acetylcysteine inhibits the reaction [[Dichlorvos results in increased lipid oxidation] which results in increased abundance of Malondialdehyde], in Liver, Subcellular Fractions (PMID 29143438)
- Acetylcysteine inhibits the reaction [[Dichlorvos results in increased lipid oxidation] which results in increased abundance of Thiobarbituric Acid Reactive Substances], in Liver, Hepatocytes, Cells, Cultured (PMID 29143438)
- Atropine inhibits the reaction [[Dichlorvos results in increased lipid oxidation] which results in increased abundance of Malondialdehyde], in Liver (PMID 39733793)
- coenzyme Q10 inhibits the reaction [Dichlorvos results in increased lipid oxidation], in Liver, Hepatocytes, Cells, Cultured (PMID 29143438)
- coenzyme Q10 inhibits the reaction [Dichlorvos results in increased lipid oxidation], in Liver, Subcellular Fractions (PMID 29143438)
- coenzyme Q10 inhibits the reaction [[Dichlorvos results in increased lipid oxidation] which results in increased abundance of Malondialdehyde], in Liver, Subcellular Fractions (PMID 29143438)
- coenzyme Q10 inhibits the reaction [[Dichlorvos results in increased lipid oxidation] which results in increased abundance of Thiobarbituric Acid Reactive Substances], in Liver, Hepatocytes, Cells, Cultured (PMID 29143438)
- Dichlorvos results in increased lipid oxidation, in Liver (PMID 39733793)
- Dichlorvos results in increased lipid oxidation, in Liver, Hepatocytes, Cells, Cultured (PMID 29143438)
- Dichlorvos results in increased lipid oxidation, in Liver, Subcellular Fractions (PMID 29143438)
- [Dichlorvos results in increased lipid oxidation] which results in increased abundance of Malondialdehyde, in Liver (PMID 39733793)
- [Dichlorvos results in increased lipid oxidation] which results in increased abundance of Malondialdehyde, in Liver, Subcellular Fractions (PMID 29143438)
- [Dichlorvos results in increased lipid oxidation] which results in increased abundance of Thiobarbituric Acid Reactive Substances, in Liver, Hepatocytes, Cells, Cultured (PMID 29143438)
- Hesperidin inhibits the reaction [[Dichlorvos results in increased lipid oxidation] which results in increased abundance of Malondialdehyde], in Liver (PMID 39733793)
- Atropine inhibits the reaction [[Dichlorvos affects magnesium ion homeostasis] which results in decreased abundance of Magnesium], in Liver (PMID 39733793)
- Dichlorvos affects magnesium ion homeostasis, in Liver (PMID 39733793)
- [Dichlorvos affects magnesium ion homeostasis] which results in decreased abundance of Magnesium, in Liver (PMID 39733793)
- Hesperidin inhibits the reaction [[Dichlorvos affects magnesium ion homeostasis] which results in decreased abundance of Magnesium], in Liver (PMID 39733793)
- Dichlorvos results in increased microglial cell activation, in Microglia, Cells, Cultured (PMID 24369695)
- TEMPOL-H inhibits the reaction [Dichlorvos results in increased microglial cell activation], in Microglia, Cells, Cultured (PMID 24369695)
- Atropine inhibits the reaction [[Dichlorvos affects monoatomic anion homeostasis] which results in increased abundance of Bicarbonates], in Liver (PMID 39733793)
- Dichlorvos affects monoatomic anion homeostasis, in Liver (PMID 39733793)
- [Dichlorvos affects monoatomic anion homeostasis] which results in increased abundance of Bicarbonates, in Liver (PMID 39733793)
- Hesperidin inhibits the reaction [[Dichlorvos affects monoatomic anion homeostasis] which results in increased abundance of Bicarbonates], in Liver (PMID 39733793)
- Atropine inhibits the reaction [Dichlorvos results in increased necrotic cell death], in Liver (PMID 39733793)
- Dichlorvos results in increased necrotic cell death, in Liver (PMID 39733793)
- Acetylcysteine inhibits the reaction [Dichlorvos results in increased negative regulation of glutathione peroxidase activity], in Liver, Subcellular Fractions (PMID 29143438)
- coenzyme Q10 inhibits the reaction [Dichlorvos results in increased negative regulation of glutathione peroxidase activity], in Liver, Subcellular Fractions (PMID 29143438)
- Dichlorvos results in increased negative regulation of glutathione peroxidase activity, in Liver, Subcellular Fractions (PMID 29143438)
- Dichlorvos results in increased negative regulation of mitotic cell cycle, in Microglia, Cells, Cultured (PMID 24369695)
- TEMPOL-H inhibits the reaction [Dichlorvos results in increased negative regulation of mitotic cell cycle], in Microglia, Cells, Cultured (PMID 24369695)
- Acetylcysteine inhibits the reaction [Dichlorvos results in increased negative regulation of superoxide dismutase activity], in Liver, Subcellular Fractions (PMID 29143438)
- coenzyme Q10 inhibits the reaction [Dichlorvos results in increased negative regulation of superoxide dismutase activity], in Liver, Subcellular Fractions (PMID 29143438)
- Dichlorvos results in increased negative regulation of superoxide dismutase activity, in Liver, Subcellular Fractions (PMID 29143438)
- Dichlorvos results in increased nitric oxide biosynthetic process, in Microglia, Cells, Cultured (PMID 24369695)
- TEMPOL-H inhibits the reaction [Dichlorvos results in increased nitric oxide biosynthetic process], in Microglia, Cells, Cultured (PMID 24369695)
- Atropine inhibits the reaction [[Dichlorvos affects nitric oxide metabolic process] which results in increased abundance of Nitric Oxide], in Liver (PMID 39733793)
- Dichlorvos affects nitric oxide metabolic process, in Liver (PMID 39733793)
- [Dichlorvos affects nitric oxide metabolic process] which results in increased abundance of Nitric Oxide, in Liver (PMID 39733793)
- Hesperidin inhibits the reaction [[Dichlorvos affects nitric oxide metabolic process] which results in increased abundance of Nitric Oxide], in Liver (PMID 39733793)
- Atropine inhibits the reaction [[Dichlorvos affects phospholipid metabolic process] which results in increased abundance of Phospholipids], in Liver (PMID 39733793)
- Dichlorvos affects phospholipid metabolic process, in Liver (PMID 39733793)
- [Dichlorvos affects phospholipid metabolic process] which results in increased abundance of Phospholipids, in Liver (PMID 39733793)
- Hesperidin inhibits the reaction [[Dichlorvos affects phospholipid metabolic process] which results in increased abundance of Phospholipids], in Liver (PMID 39733793)
- Acetylcysteine inhibits the reaction [Dichlorvos results in increased positive regulation of cell death], in Liver, Hepatocytes, Cells, Cultured (PMID 29143438)
- coenzyme Q10 inhibits the reaction [Dichlorvos results in increased positive regulation of cell death], in Liver, Hepatocytes, Cells, Cultured (PMID 29143438)
- Dichlorvos results in increased positive regulation of cell death, in Liver, Hepatocytes, Cells, Cultured (PMID 29143438)
- Acetylcysteine inhibits the reaction [Dichlorvos results in increased positive regulation of lysosomal membrane permeability], in Liver, Hepatocytes, Cells, Cultured (PMID 29143438)
- coenzyme Q10 inhibits the reaction [Dichlorvos results in increased positive regulation of lysosomal membrane permeability], in Liver, Hepatocytes, Cells, Cultured (PMID 29143438)
- Dichlorvos results in increased positive regulation of lysosomal membrane permeability, in Liver, Hepatocytes, Cells, Cultured (PMID 29143438)
- Acetylcysteine inhibits the reaction [Dichlorvos results in increased positive regulation of mitochondrial depolarization], in Liver, Hepatocytes, Cells, Cultured (PMID 29143438)
- coenzyme Q10 inhibits the reaction [Dichlorvos results in increased positive regulation of mitochondrial depolarization], in Liver, Hepatocytes, Cells, Cultured (PMID 29143438)
- Dichlorvos results in increased positive regulation of mitochondrial depolarization, in Liver, Hepatocytes, Cells, Cultured (PMID 29143438)
- Acetylcysteine inhibits the reaction [Dichlorvos results in increased positive regulation of reactive oxygen species biosynthetic process], in Liver, Hepatocytes, Cells, Cultured (PMID 29143438)
- coenzyme Q10 inhibits the reaction [Dichlorvos results in increased positive regulation of reactive oxygen species biosynthetic process], in Liver, Hepatocytes, Cells, Cultured (PMID 29143438)
- Dichlorvos results in increased positive regulation of reactive oxygen species biosynthetic process, in Liver, Hepatocytes, Cells, Cultured (PMID 29143438)
- Dichlorvos results in decreased positive regulation of type IV hypersensitivity, in Foot (PMID 14631503)
- Atropine inhibits the reaction [[Dichlorvos affects potassium ion homeostasis] which results in increased abundance of Potassium], in Liver (PMID 39733793)
- Dichlorvos affects potassium ion homeostasis, in Liver (PMID 39733793)
- [Dichlorvos affects potassium ion homeostasis] which results in increased abundance of Potassium, in Liver (PMID 39733793)
- Hesperidin inhibits the reaction [[Dichlorvos affects potassium ion homeostasis] which results in increased abundance of Potassium], in Liver (PMID 39733793)
- Dichlorvos results in increased protein modification process, in PC12 Cells (PMID 24231740)
- N-(oxo-5,6-dihydrophenanthridin-2-yl)-N,N-dimethylacetamide hydrochloride inhibits the reaction [Dichlorvos results in increased protein modification process], in PC12 Cells (PMID 24231740)
- Atropine inhibits the reaction [Dichlorvos results in decreased P-type sodium:potassium-exchanging transporter activity], in Liver (PMID 39733793)
- Dichlorvos results in decreased P-type sodium:potassium-exchanging transporter activity, in Liver (PMID 39733793)
- Hesperidin inhibits the reaction [Dichlorvos results in decreased P-type sodium:potassium-exchanging transporter activity], in Liver (PMID 39733793)
- Dichlorvos results in increased reactive oxygen species biosynthetic process, in Erythrocytes (PMID 25895260)
- Dichlorvos results in increased reactive oxygen species biosynthetic process, in Microglia, Cells, Cultured (PMID 24369695)
- [sodium arsenite co-treated with Dichlorvos] results in increased reactive oxygen species biosynthetic process, in Erythrocytes (PMID 25895260)
- TEMPOL-H inhibits the reaction [Dichlorvos results in increased reactive oxygen species biosynthetic process], in Microglia, Cells, Cultured (PMID 24369695)
- Dichlorvos results in increased reactive oxygen species metabolic process, in PC12 Cells (PMID 24231740)
- N-(oxo-5,6-dihydrophenanthridin-2-yl)-N,N-dimethylacetamide hydrochloride inhibits the reaction [Dichlorvos results in increased reactive oxygen species metabolic process], in PC12 Cells (PMID 24231740)
- Dichlorvos affects regulation of mitochondrial membrane potential, in PC12 Cells (PMID 24231740)
- N-(oxo-5,6-dihydrophenanthridin-2-yl)-N,N-dimethylacetamide hydrochloride inhibits the reaction [Dichlorvos affects regulation of mitochondrial membrane potential], in PC12 Cells (PMID 24231740)
- Dichlorvos results in increased release of cytochrome c from mitochondria, in Microglia, Cells, Cultured (PMID 24369695)
- TEMPOL-H inhibits the reaction [Dichlorvos results in increased release of cytochrome c from mitochondria], in Microglia, Cells, Cultured (PMID 24369695)
- Atropine inhibits the reaction [[Dichlorvos affects sodium ion homeostasis] which results in increased abundance of Sodium], in Liver (PMID 39733793)
- Dichlorvos affects sodium ion homeostasis, in Liver (PMID 39733793)
- [Dichlorvos affects sodium ion homeostasis] which results in increased abundance of Sodium, in Liver (PMID 39733793)
- Hesperidin inhibits the reaction [[Dichlorvos affects sodium ion homeostasis] which results in increased abundance of Sodium], in Liver (PMID 39733793)
- 1-(4-carbamoylpyridinium)-4-(4-hydroxyiminomethylpyridinium)but-2-ene inhibits the reaction [Dichlorvos results in increased superoxide anion generation], in Plasma (PMID 29098328)
- 1-(4-carbamoylpyridinium)-4-(4-hydroxyiminomethylpyridinium)but-2-ene inhibits the reaction [Dichlorvos results in increased superoxide anion generation], in Brain (PMID 29098328)
- 1-(4-hydroxyiminomethylpyridinium)-3-(carbamoylpyridinium) propane dibromide inhibits the reaction [Dichlorvos results in increased superoxide anion generation], in Plasma (PMID 29098328)
- asoxime chloride inhibits the reaction [Dichlorvos results in increased superoxide anion generation], in Plasma (PMID 29098328)
- asoxime chloride inhibits the reaction [Dichlorvos results in increased superoxide anion generation], in Brain (PMID 29098328)
- Dichlorvos results in increased superoxide anion generation, in Plasma (PMID 29098328)
- Dichlorvos results in increased superoxide anion generation, in Brain (PMID 29098328)
- Obidoxime Chloride inhibits the reaction [Dichlorvos results in increased superoxide anion generation], in Plasma (PMID 29098328)
- pralidoxime inhibits the reaction [Dichlorvos results in increased superoxide anion generation], in Brain (PMID 29098328)
- Trimedoxime inhibits the reaction [Dichlorvos results in increased superoxide anion generation], in Brain (PMID 29098328)
- 1-(4-carbamoylpyridinium)-4-(4-hydroxyiminomethylpyridinium)but-2-ene inhibits the reaction [Dichlorvos results in decreased superoxide dismutase activity], in Plasma (PMID 29098328)
- 1-(4-hydroxyiminomethylpyridinium)-3-(carbamoylpyridinium) propane dibromide inhibits the reaction [Dichlorvos results in decreased superoxide dismutase activity], in Plasma (PMID 29098328)
- asoxime chloride inhibits the reaction [Dichlorvos results in decreased superoxide dismutase activity], in Plasma (PMID 29098328)
- Atropine inhibits the reaction [Dichlorvos results in decreased superoxide dismutase activity], in Liver (PMID 39733793)
- Dichlorvos results in decreased superoxide dismutase activity, in Plasma (PMID 29098328)
- Dichlorvos results in decreased superoxide dismutase activity, in Liver (PMID 39733793)
- Dichlorvos results in increased superoxide dismutase activity, in Erythrocytes (PMID 25895260)
- Hesperidin inhibits the reaction [Dichlorvos results in decreased superoxide dismutase activity], in Liver (PMID 39733793)
- Obidoxime Chloride inhibits the reaction [Dichlorvos results in decreased superoxide dismutase activity], in Plasma (PMID 29098328)
- pralidoxime inhibits the reaction [Dichlorvos results in decreased superoxide dismutase activity], in Plasma (PMID 29098328)
- sodium arsenite promotes the reaction [Dichlorvos results in increased superoxide dismutase activity], in Erythrocytes (PMID 25895260)
- Trimedoxime inhibits the reaction [Dichlorvos results in decreased superoxide dismutase activity], in Plasma (PMID 29098328)
- Atropine inhibits the reaction [[Dichlorvos affects triglyceride metabolic process] which results in decreased abundance of Triglycerides], in Liver (PMID 39733793)
- Dichlorvos affects triglyceride metabolic process, in Liver (PMID 39733793)
- [Dichlorvos affects triglyceride metabolic process] which results in decreased abundance of Triglycerides, in Liver (PMID 39733793)
- Hesperidin inhibits the reaction [[Dichlorvos affects triglyceride metabolic process] which results in decreased abundance of Triglycerides], in Liver (PMID 39733793)
